Relations of Homo sapiens MED24 in Comparative Toxicogenomics Database, through Pathway Commons
This database curates links between chemicals and genes. Its gene-to-gene pairs are inferred by rule, often only because both genes are linked to the same chemical, so the cited papers may not show a direct effect.

MED24 has its expression controlled by NOG [PMID 27188386].
MED24 is affected by FR900359 [PMID 37730182]; Nicotine [PMID 23825647]; Selenium [PMID 19244175]; acrylamide [PMID 32763439]; bisphenol A [PMID 31601247]; butan-1-ol [PMID 29432896]; caffeine [PMID 35688186]; copper(II) sulfate [PMID 19549813]; cyclosporin A [PMID 20106945]; dicrotophos [PMID 28302478]; dorsomorphin [PMID 27188386]; doxorubicin [PMID 29803840]; fulvestrant [PMID 31601247]; hexadecanoic acid [PMID 28073184]; ivermectin [PMID 32959892]; methylmercury chloride [PMID 28001369]; p-chloromercuribenzoic acid [PMID 26272509, 27188386]; paracetamol [PMID 26690555, 33387578]; quercetin [PMID 35688186]; sodium arsenite [PMID 22700541, 29361514, 34032870]; valproic acid [PMID 17963808, 25979313, 28001369, 29154799].